SASH1: innate immunity interactions
Curated in InnateDB. Organism: Homo sapiens.

IKBKB interacts with SASH1 (physical association). coimmunoprecipitation, epithelial cell, embryonic kidney cell line, PMID 23776175; affinity chromatography technology, PMID 23776175
MAP3K7 interacts with SASH1 (physical association). coimmunoprecipitation, epithelial cell, embryonic kidney cell line, PMID 23776175; affinity chromatography technology, PMID 23776175
SASH1 interacts with CHUK (physical association). coimmunoprecipitation, epithelial cell, embryonic kidney cell line, PMID 23776175; affinity chromatography technology, PMID 23776175
TRAF6 interacts with SASH1 (physical association). anti bait coimmunoprecipitation, epithelial cell, embryonic kidney cell line, PMID 23776175; coimmunoprecipitation, epithelial cell, embryonic kidney cell line, PMID 23776175